Curated chemical-gene interactions, Comparative Toxicogenomics Database
Organism: Mus musculus

The compound results in decreased expression of mRNA:
- Ccl2, Il1b, Il6, Tnf (PMID 36687627)

The compound results in increased expression of mRNA:
- Ffar4, Il13 (PMID 36687627)

Effects on cell and tissue processes:
- the compound inhibits the reaction [Dietary Fats results in increased eating behavior] (PMID 36687627)
- the compound inhibits the reaction [Dietary Fats affects host-mediated regulation of intestinal microbiota composition], in Intestines (PMID 36687627)

Compound: lorcaserin (MeSH C506658)
